Organism: Homo sapiens
Source: miRTarBase
Content: experimentally tested microRNA to target interactions; genes are those of the organism named

Repressed targets with strong evidence (2):
- MICA (MHC class I polypeptide-related sequence A): Luciferase reporter assay (site UGCCUGGAUCUCACAAGCACUU); PMID 17641203
- MICB (MHC class I polypeptide-related sequence B): Luciferase reporter assay (site UGCCUGGAUCUCACCAGCACUU, UGCCUCCAUCUCACCAGCACUU); PMID 17641203

microRNA: hcmv-miR-UL112-3p
